Caption: (A) Alkyl radical generation through photocatalyzed HAT,− direct, or mediated electrocatalytic reduction, or transition-metal electrocatalyzed oxidation., (B) Typical pathway for alkyl radical addition to alkenes− ,− and azo compounds.,− (C) Photoelectrocatalytic C­(sp3)-H activation using MHPs and cross-coupling with alkenes or azo compounds
Paper: Lead-Free Metal Halide Double Perovskite-Photoelectrocatalyzed
Activation of C(sp3)‑H Bonds and Alkylation of Alkenes
and Azo Compounds. Adisak Thanetchaiyakup, et al. JACS Au. 2025 Jun 16;5(7). PMC12308427, F1
Pathway figure: Alkyl radical generation through photocatalyzed HAT,−                    direct,  or mediated electrocatalytic reduction, or transition-metal electrocatalyzed oxidation
